Pathway figure: Treatment approaches targeting the cGAS–STING pathway in urological malignancies
Paper: Beyond tumour suppression: cGAS‐STING pathway in urologic malignancies: Context‐dependent duality and therapeutic implications. Qi Wei, et al. Clin Transl Med. 2025 Nov;15(11). PMC12640615, F3
Possible Homo sapiens genes, matched automatically to the figure's text: IDO1, TEK, CXCL10, CCL5, SLC14A1

Caption: Treatment approaches targeting the cGAS–STING pathway in urological malignancies. Based on the dual regulatory role of the cGAS–STING pathway in urological malignancies, we have systematically summarised relevant therapeutic strategies. In prostate cancer, various carriers (such as RC@RMPs and LNPs) activate the cGAS–STING pathway, promote interferon release and subsequently activate CD8⁺ T cells and NK cells to enhance anti‐tumour immunity. In RCC, PARPi induces the cGAS–STING signalling via DNA damage, triggering an immune response. Additionally, 2‐BP inhibits palmitoylation of the STING protein, promotes the interaction between VDAC2 and GRP75, enhances calcium influx, and thereby induces tumour cell death. In BCa, metabolic intervention promotes the accumulation of the STING protein, activating its downstream signalling pathway. The inhibitor DCPIB suppresses the proportion of STING‐mediated SLC14A1⁺ CAFs, thereby inhibiting tumour progression
